Tubulin beta-1 chain (gene TUBB1, UniProt Q9H4B7, HMDBP08601, locus 20q13.32)

Organism: Homo sapiens
Location: Cytoplasm
General function: Involved in structural molecule activity
Specific function: Tubulin is the major constituent of microtubules. It binds two moles of GTP, one at an exchangeable site on the beta chain and one at a non-exchangeable site on the alpha-chain
Domains: Tubulin (PF00091), Tubulin_C (PF03953)

Pathways:
Docetaxel Action Pathway (SMP00435); Paclitaxel Action Pathway (SMP00434); Vinblastine Action Pathway (SMP00436); Vincristine Action Pathway (SMP00437); Vindesine Action Pathway (SMP00438); Vinorelbine Action Pathway (SMP00439)

Associated metabolites:
Guanosine triphosphate; Vindesine (PMID 17139284, 17016423, 10920282, 17465195, 17878523); Paclitaxel (PMID 17139284, 17016423, 19575780, 1350385, 17314054); Docetaxel (PMID 15161985, 18559268, 11309480, 15698529); Colchicine (PMID 17139284, 17016423, 19527023, 20814887, 20586571, 15720245); Cabazitaxel

Gene Ontology:
Component: microtubule; macromolecular complex; protein complex
Function: guanyl nucleotide binding; gtpase activity; structural molecule activity; gtp binding; guanyl ribonucleotide binding; binding; nucleoside-triphosphatase activity; purine nucleotide binding; pyrophosphatase activity; hydrolase activity, acting on acid anhydrides, in phosphorus-containing anhydrides; hydrolase activity, acting on acid anhydrides; hydrolase activity; catalytic activity; nucleotide binding
Process: protein complex assembly; cellular process; cellular component organization or biogenesis; cellular component organization; cellular component assembly; macromolecular complex assembly; cellular protein complex assembly; microtubule-based process; microtubule-based movement; protein polymerization

References:
PMID 15489334, PMID 11780052, PMID 12665801, PMID 19524510, PMID 15956286, PMID 18849486